Phase I biotransformations, non-P450
Rattus norvegicus pathway, WikiPathways WP1291
This pathway was inferred from Homo sapiens pathway WP136 (r95126)] with a 100.0% conversion rate.
Classified as: cytochrome P450-independent phase I biotransformation pathway

This pathway lists several phase 1 biotransformations and their related enzymes.

Steps of the pathway (the order is not curated; it follows the arrows of the diagram):
1. (thio esters, carboxylic acid esters, amides) -> OH; OH; OH (thio esters, amides, carboxylic acid esters) (stimulated by (Ces5a, Esd, Lipa, Ces2j, Ces1a))
2. Phosphoric acid esters -> OH (Phosphoric acid esters) (stimulated by (Pon3, Pon2, Pon1))

Gene products (8): Ces5a, Esd, Lipa, Pon3, Ces2j, Pon2, Ces1a, Pon1

Small molecules: thio esters, Phosphoric acid esters, carboxylic acid esters, amides

Diagram labels: Hydrolysis
References:
- Klaassen, C.D. et al. (2003) Casarett & Doull's Essentials of Toxicology . ISBN 978-0-07-138914-3